MNXR101993: Nitrate transport in via proton symport

Reaction: PMF (MNXM01) [side 1] + nitrate (MNXM732398) [side 1] = PMF (MNXM01) [side 2] + nitrate (MNXM732398) [side 2]
Mass and charge balanced. Transport between compartments.
Compounds:
- PMF (MNXM01; mnx:PMF), H, charge 1, SMILES [H+]
- nitrate (MNXM732398; chebi:17632), NO3, charge -1, SMILES O=[N+]([O-])[O-]

The same reaction in each source database:
- BiGG NO3t2 (Nitrate transport in via proton symport): H+ [cytosol] + Nitrate [cytosol] = H+ [extracellular] + Nitrate [extracellular]
- BiGG NO3t2pp (Nitrate transport in via proton symport (periplasm)): H+ [cytosol] + Nitrate [cytosol] = H+ [periplasm] + Nitrate [periplasm]
- MetaCyc TRANS-RXN-413 (nitrate:H+ symport): nitrate [outside] + H+ [outside] <=> nitrate [inside] + H+ [inside]
- ModelSEED rxn05627 (nitrate transport in via proton symport; NO3t2; nitratetransportinviaprotonsymport): H+ [outside] + Nitrate [outside] = H+ [inside] + Nitrate [inside]
- VMH NO3t2: h [extracellular] + Nitrate [extracellular] => h [cytosol] + Nitrate [cytosol]
- VMH NO3t2pp: h [periplasm] + Nitrate [periplasm] => h [cytosol] + Nitrate [cytosol]
